Protein: MAGI1 (membrane associated guanylate kinase, WW and PDZ domain containing 1)
Species: Homo sapiens
Database: PhosphoSitePlus regulatory sites
Protein type: Cell adhesion; Motility/polarity/chemotaxis
UniProt: Q96QZ7

Modified sites with a known effect (1):
- K931 sumoylation: KVVFAVPkTENEVPS | process: signaling pathway regulation | note: K931 sumoylation prevents localization and stabilizes the barrier;  p90RSK-mediated MAGI1 PTMs and the Hippo pathway signaling | PMID 33304925
